STX12 (syntaxin 12)
Signalling relations curated in SPIKE. Organism: Homo sapiens.

Interacts with: NSF (IP) [PMID 20562859]; ATP6V0D1 (IP) [PMID 16713569]